Relations of Homo sapiens 4-methylthio-2-oxobutanoate in Recon X, through Pathway Commons
Pathway Commons derived these pairs by rule from the database's reactions. Any PMIDs belong to those reactions, and may not test the pair.

4-methylthio-2-oxobutanoate is produced from 5-(methylsulfanyl)-2,3-dioxopentyl phosphate(2-) [PMID 2543672].
4-methylthio-2-oxobutanoate is used to produce 2-oxoglutarate(2-) [PMID 2543672]; L-glutamate(1-); L-methionine [PMID 2543672].
4-methylthio-2-oxobutanoate reacts with L-glutamate(1-) [PMID 2543672]; L-glutamine.